MNXR201001: reaction in the MetaNetX namespace

Reaction: FMNH2 (MNXM1107623) + O2 (MNXM735438) = FMN-N(5)-peroxide (MNXM1129565)
Mass and charge balanced.
Compounds:
- FMNH2 (MNXM1107623; chebi:57618), C17H21N4O9P, charge -2, SMILES CC1=C(C)C=C2C(=C1)NC1=C(NC(=O)NC1=O)N2C[C@H](O)[C@H](O)[C@H](O)COP(=O)([O-])[O-]
- O2 (MNXM735438; chebi:15379), O2, charge 0, SMILES O=O
- FMN-N(5)-peroxide (MNXM1129565; chebi:176498), C17H21N4O11P, charge -2, SMILES CC1=C(C)C=C2C(=C1)N(C[C@H](O)[C@H](O)[C@H](O)COP(=O)([O-])[O-])C1=C(C(=O)NC(=O)N1)N2OO
EC numbers: 1.14.14.22 (dibenzothiophene sulfone monooxygenase); 1.14.99.46 (pyrimidine monooxygenase)

The same reaction in each source database:
- KEGG R12756: Reduced FMN + Oxygen <=> FMN-N5-peroxide
- Rhea 67852: FMNH2 + O2 = FMN-N(5)-peroxide
